RHEA:25315: N-acetyl-(2S,6S)-2,6-diaminopimelate + 2-oxoglutarate = L-2-acetamido-6-oxoheptanedioate + L-glutamate

Participants:
- N-acetyl-(2S,6S)-2,6-diaminopimelate [N-acetyl-LL-2,6-diaminopimelate(1−)]: CHEBI:58767; formula C9H15N2O5, charge -1; SMILES CC(=O)N[C@@H](CCC[C@H]([NH3+])C(=O)[O-])C(=O)[O-]
- 2-oxoglutarate [2-oxoglutarate(2−)]: CHEBI:16810; formula C5H4O5, charge -2; SMILES O=C([O-])CCC(=O)C(=O)[O-]
- L-2-acetamido-6-oxoheptanedioate [(S)-2-acetamido-6-oxopimelate(2−)]: CHEBI:58117; formula C9H11NO6, charge -2; SMILES CC(=O)N[C@@H](CCCC(=O)C(=O)[O-])C(=O)[O-]
- L-glutamate [L-glutamate(1−)]: CHEBI:29985; formula C5H8NO4, charge -1; SMILES [NH3+][C@@H](CCC(=O)[O-])C(=O)[O-]
Reaction SMILES (left to right): CC(=O)N[C@@H](CCC[C@H]([NH3+])C(=O)[O-])C(=O)[O-].O=C([O-])CCC(=O)C(=O)[O-]>>CC(=O)N[C@@H](CCCC(=O)C(=O)[O-])C(=O)[O-].[NH3+][C@@H](CCC(=O)[O-])C(=O)[O-]
Status: approved, chemically balanced.
Cross-references: MetaCyc RXN-4822; KEGG R04467

Enzymes curated in Swiss-Prot (1 proteins, 1 organisms):
- Bacillus subtilis (strain 168): dapX, Probable N-acetyl-LL-diaminopimelate aminotransferase (P16524; curator inference; PMID:29280348)

Literature: PMID:29280348
